Organism: Rattus norvegicus
Source: CORUM 5.0

Subunits:
- Drd1
- Grin1

Complex: Drd1-Grin1 complex